Regulon: malI regulon
Organism: Escherichia coli K-12 MG1655
Source: CoryneRegNet 7
Regulator gene: b1620, DNA-binding transcriptional repressor MalI

Repressed targets (3):
Operon starting at b1621
  - malY (b1622), negative regulator of MalT activity/cystathionine beta-lyase: experimental (RegulonDB)
  - malX (b1621), PTS enzyme IIBC component MalX: site TGATAAAACGTTTTATCT, experimental (RegulonDB)
- malI (b1620), DNA-binding transcriptional repressor MalI: site AGATAAAACGTTTTACCT, experimental (RegulonDB)
